dihomo gamma linolenoyl-2-enoyl [acp] (cpd28484) in ModelSEED biochemistry

formula C34H56N3O9PR2S, charge 0; SMILES *[NH2+][C@@H](COP(=O)([O-])OCC(C)(C)[C@@H](O)C(=O)NCCC(=O)NCCSC(=O)/C=C/CCCC/C=C\C/C=C\C/C=C\CCCCC)C(*)=O

Synonyms: dihomogammalinolenoyl-2-enoyl-acp

MetaCyc dihomogammalinolenoyl-2-enoyl-acp

Formed in:
- 3-hydroxy-dihomo gamma linolenoyl [acp] <=> H2O + dihomo gamma linolenoyl-2-enoyl [acp] (rxn23281, EC 4.2.1.-)
Consumed in:
- NADH + H+ + dihomo gamma linolenoyl-2-enoyl [acp] <=> NAD + a dihomo gamma linolenoyl [acp] (rxn23282, EC 1.3.1.-)